Reaction: NADH + H+ + O2 + 4-Aminobenzoate <-> NAD+ + H2O + CO2 + 4-Hydroxyaniline (SABIO-RK)